# Glucocorticoid resistance syndrome
KEGG disease H01702
Category: Endocrine and metabolic disease

Glucocorticoid resistance (GCCR) is a rare syndrome characterized by decreased sensitivity to cortisol, increased secretion of cortisol, resistance to adrenal suppression by dexamethasone and the absence of the clinical stigmata of Cushing's syndrome. The clinical symptom of glucocorticoid resistance is variable. Phenotypes commonly include hypoglycemia, hypertension, and metabolic alkalosis. Mutations in the the glucocorticoid receptor (GR) gene NR3C1 have been reported.

Genes:
NR3C1 (nuclear receptor subfamily 3 group C member 1)

Pathways:
Neuroactive ligand-receptor interaction (hsa04080)

Networks:
CRH-ACTH-cortisol signaling (nt06310)

Classification:
Human diseases in ICD-11 classification > 05 Endocrine, nutritional or metabolic diseases > Endocrine diseases > Disorders of the adrenal glands or adrenal hormone system > 5A71  Adrenogenital disorders
Pathway-based classification of diseases > Endocrine system > nt06310  CRH-ACTH-cortisol signaling

Comment:
This syndrome is distinct from "glucocorticoid resistance to the treatment".
See also H01431 Cushing's syndrome.

Cross-references:
ICD-11: 5A71.00
MeSH: C564221
OMIM: 615962

References:
Charmandari E et al. Familial/sporadic glucocorticoid resistance: clinical phenotype and molecular mechanisms. Ann N Y Acad Sci 1024:168-81 (2004) doi:10.1196/annals.1321.014
Bray PJ and Cotton RG. Variations of the human glucocorticoid receptor gene (NR3C1): pathological and in vitro mutations and polymorphisms. Hum Mutat 21:557-68 (2003) doi:10.1002/humu.10213
Donner KM et al. Generalized glucocorticoid resistance caused by a novel two-nucleotide deletion in the hormone-binding domain of the glucocorticoid receptor gene NR3C1. Eur J Endocrinol 168:K9-K18 (2013) doi:10.1530/EJE-12-0532
